Tas2r138: innate immunity interactions
Curated in InnateDB. Organism: Mus musculus.

Tas2r138 interacts with Irf8 (physical association; Tas2r138 dna). chromatin immunoprecipitation array, macrophage, ascites, PMID 21731497